Reaction: H2O + O2 + L-2,4-Diaminobutanoate <-> NH3 + H2O2 + 2-Oxo-4-aminobutyrate (SABIO-RK)
MetaNetX Reaction: MNXR134180

Ophiophagus hannah: L-amino-acid oxidase (EC 1.4.3.2).
  - L-2,4-Diaminobutanoate + O2 + H2O => H2O2 + 2-Oxo-4-aminobutyrate + NH3; rate law Michaelis-Menten; pH 8.5, 25 °C; kcat/Km(L-2,4-Diaminobutanoate) 2441 M^-1 s^-1, kcat 5.9 s^-1, Km(L-2,4-Diaminobutanoate) 0.0024 M, concentration(unknown compound) 0.005 mg/ml